Curated chemical-gene interactions, Comparative Toxicogenomics Database
Organism: Homo sapiens

Effects on cell and tissue processes:
- [sodium arsenite affects alcohol metabolic process] which results in decreased abundance of the compound, in Hep G2 Cells (PMID 38734222)

Compound: methyl chlorogenate (MeSH C417238)
